RGS14 (regulator of G-protein signaling 14)
Signalling relations curated in SPIKE. Organism: Homo sapiens.

- Interacts with: GNAI2 (IP) [PMID 16189514]; TRAF2 (IP) [PMID 16189514, 16713569]; GNAO1 (IP) [PMID 16189514]; GNAI1 (IP) [PMID 11976690, 16189514]; RAP1A (IP) [PMID 16189514]